cnr1 involved in methionine biosynthesis
GO-CAM causal activity model. Organism: Danio rerio.

Annotated activities:
- cnr1 acts causally upstream of or within lipid biosynthetic process [PMID 23315130]
- cnr1 acts causally upstream of or within liver development [PMID 26884397]
- cnr1 acts causally upstream of or within axonogenesis [PMID 18378465]
- cnr1 acts causally upstream of or within axonal fasciculation [PMID 18378465]
- cnr1 acts causally upstream of or within positive regulation of feeding behavior [PMID 23300705]
- cnr1 acts causally upstream of or within L-methionine biosynthetic process [PMID 26884397]